# small subunit ribosomal protein S16
KEGG ortholog K02959
Symbol: RP-S16, MRPS16, rpsP

Pathways
Ribosome (map03010)

Diseases
Combined oxidative phosphorylation deficiency (H00891)

Functional classification
KEGG Orthology (KO) > Brite Hierarchies > Protein families: genetic information processing > Ribosome
Ribosome > Ribosomal proteins > Mitochondria/ Chloroplast > Small subunit
Ribosome > Ribosomal proteins > Bacteria > Small subunit
Ribosomal proteins [br01610.html] > Ribosomal proteins in prokaryotes and eukaryotes

Genes in model organisms
Homo sapiens (human): MRPS16
Mus musculus (house mouse): Mrps16
Drosophila melanogaster (fruit fly): mRpS16
Caenorhabditis elegans (nematode): mrps-16
Saccharomyces cerevisiae (budding yeast): MRPS16
Arabidopsis thaliana (thale cress): SSR16, AT5G56940, rps16
Escherichia coli K-12 MG1655: rpsP
Bacillus subtilis subsp. subtilis 168: rpsP
Rattus norvegicus (rat): Mrps16
Danio rerio (zebrafish): mrps16
Schizosaccharomyces pombe (fission yeast): mrps16
Oryza sativa japonica (Japanese rice): rps16, 4346044, 4347467
Mycobacterium tuberculosis H37Rv: rpsP
Pseudomonas aeruginosa PAO1: rpsP
Synechocystis sp. PCC 6803: rps16

Cross-references
COG: COG0228
GO: 0005763 0022627

References
Oberto J et al. The Escherichia coli ribosomal protein S16 is an endonuclease. Mol Microbiol 19:1319-30 (1996) PMID:8730873
